Data on one enzyme class from the literature (BRENDA)
Reaction: a [methyl-Co(III) methylamine-specific corrinoid protein] + coenzyme M = methyl-CoM + a [Co(I) methylamine-specific corrinoid protein]

Reaction and mechanism:
- a [methyl-Co(III) methylamine-specific corrinoid protein] + CoM = methyl-CoM + a [Co(I) methylamine-specific corrinoid protein] (catalysis by MT2 proceeds by nucleophilic substitution, with attack of CoM on the methylcorrinoid Co3+-methyl group and expulsion of the demethylated corrinoid in the Co1+ form); Methanosarcina barkeri [Gencic 2001]

Natural substrates and products:
- corrinoid proteins mediating CoM methylation from dimethylamine or monomethylamine have a specific requirement for MT2-A, reconstitution of trimethylamine-dependent coenzyme M methylation, overview. Trimethylamine methyl transfer can interact with either isozyme of MT2 but has the greatest affinity for the A isozyme. The predominant isozyme of MT2 from in TMA-grown cells is the favored participant in the TMA:CoM methyl transfer reaction; Methanosarcina barkeri [Ferguson Jr. 1997]
- methylamine-dependent methylation of CoM mediated by trimethyamine- or monomethylamine-specific methyltransferases derived from cells grown on trimethylamine. Methylation of CoM by trimethylamine and methylation by monomethylamine are mediated by separate enzyme systems with at least one different component; Methanosarcina barkeri, Methanosarcina barkeri MS / DSM 800 [Burke 1995]
- [methyl-Co(III) trimethylamine-specific corrinoid protein] + coenzyme M <=> methyl-CoM + [Co(I) trimethylamine-specific corrinoid protein] (heterolytic cleavage of the methylcobamide carbon-cobalt bond with cob(I)alamin as the major product of the reaction); Methanosarcina barkeri [LeClerc 1996]
- a [methyl-Co(III) dimethylamine-specific corrinoid protein] + coenzyme M -> methyl-CoM + a [Co(I) dimethylamine-specific corrinoid protein]; Methanosarcina barkeri, Methanosarcina barkeri DSM 804, Methanomethylovorans hollandica [Harms 1996, Ferguson Jr. 1996, Dziewit 2015]
- a [methyl-Co(III) methylamine-specific corrinoid protein] + coenzyme M -> methyl-CoM + a [Co(I) methylamine-specific corrinoid protein]; Methanosarcina barkeri, Methanomethylovorans hollandica [Dziewit 2015]
- a [methyl-Co(III) monomethylamine-specific corrinoid protein] + coenzyme M -> methyl-CoM + a [Co(I) monomethylamine-specific corrinoid protein]; Methanosarcina barkeri, Methanosarcina barkeri DSM 804 [Harms 1996, Ferguson Jr. 1996]
- a [methyl-Co(III) trimethylamine-specific corrinoid protein] + coenzyme M -> methyl-CoM + a [Co(I) trimethylamine-specific corrinoid protein]; Methanosarcina barkeri, Methanosarcina barkeri DSM 804, Methanomethylovorans hollandica [Harms 1996, Ferguson Jr. 1996, Dziewit 2015]
- HSCoM + methylcobalamin <=> CH3-SCoM + cob(I)alamin + H+; Methanosarcina barkeri [LeClerc 1996]

Substrates and products:
- conversions of monomethylamine and dimethylamine to CH3-SCoM are dependent upon MT2-A, and are not supported by MT2-M, both isozymes catalyze S-methylation of 2-thioethanesulfonate, i.e. coenzyme M, and exhibit similar apparent Km values for coenzyme M, isozymes substrate specificities, overview; Methanosarcina barkeri [LeClerc 1996]
- the enzyme exhibits MT2 activity, the MT2 activity is measured by following the coenzyme-M-dependent demethylation of methylcobalamin; Methanosarcina barkeri, Methanosarcina barkeri NaT1 [Asakawa 1998]
- the enzyme exhibits MT2 activity, the MT2 activity is measured by following the coenzyme-M-dependent demethylation of methylcobalamin. Trimethylammonium:coenzyme M methyltransferase activity detected by coenzyme M methylation; Methanosarcina barkeri [Gencic 2001]
- [methyl-Co(III) dimethylamine-specific corrinoid protein] + coenzyme M <=> methyl-CoM + [Co(I) dimethylamine-specific corrinoid protein] (isozyme MT2-A, not MT2-M); Methanosarcina barkeri [LeClerc 1996]
- [methyl-Co(III) monomethylamine-specific corrinoid protein] + coenzyme M <=> methyl-CoM + [Co(I) monomethylamine-specific corrinoid protein] (isozyme MT2-A, not MT2-M); Methanosarcina barkeri [LeClerc 1996]
- [methyl-Co(III) trimethylamine-specific corrinoid protein] + 3-mercaptopropionate -> methyl-3-mercaptopropionate + [Co(I) trimethylamine-specific corrinoid protein] (3-mercaptopropionate is a coenzyme M analogue); Methanosarcina barkeri [LeClerc 1996]
- [methyl-Co(III) trimethylamine-specific corrinoid protein] + coenzyme M -> methyl-CoM + [Co(I) trimethylamine-specific corrinoid protein]; Methanosarcina barkeri, Methanosarcina barkeri NaT1 [Asakawa 1998]
- [methyl-Co(III) trimethylamine-specific corrinoid protein] + coenzyme M <=> methyl-CoM + [Co(I) trimethylamine-specific corrinoid protein] (isozymes MT2-A and MT2-M, heterolytic cleavage of the methylcobamide carbon-cobalt bond with cob(I)alamin as the major product of the reaction); Methanosarcina barkeri [LeClerc 1996]
- a [methyl-Co(III) methylamine-specific corrinoid protein] + coenzyme M -> methyl-CoM + a [Co(I) methylamine-specific corrinoid protein]; Methanosarcina barkeri [Ferguson 2000]
- a [methyl-Co(III) methylamine-specific corrinoid protein] + coenzyme M -> methyl-CoM + a [Co(I) methylamine-specific corrinoid protein] (binding analysis of CoM at the metal center of isozyme MT2-A, overview); Methanosarcina barkeri [Gencic 2001]
- a [methyl-Co(III) methylamine-specific corrinoid protein] + coenzyme M -> methyl-CoM + a [Co(I) methylamine-specific corrinoid protein] (trimethylamine methyl transfer required, neither dimethylamine nor monomethylamine serve as substrate); Methanosarcina barkeri [Ferguson Jr. 1997]

Cofactors:
- no enzyme-bound organic or inorganic cofactors; Methanosarcina barkeri [LeClerc 1996]

Metals and ions:
- Co2+ (reconstitution of apo-enzyme with Co2+ yields an enzyme with 16fold higher specific activity, cysteine thiolate coordination in approximate tetrahedral geometry indicated by strong d-d transition absorbance centered at 622 nm, overview); Methanosarcina barkeri [Gencic 2001]
- Zn2+ (both isozymes are zinc-containing metalloproteins, zinc involvement in catalysis of coenzyme M methylation); Methanosarcina barkeri [LeClerc 1996]
- Zn2+ (required for activity by both isozymes MT2-A and MT2-M, tightly bound by the enzyme, 0.63 mol of Zn/mol of MT2-A, can be substituted by Co2+, which results in 16fold higher activity. Zn2+-MT2-A reveals 2S + 2N/O coordination with evidence for involvement of histidine. Interaction with the substrate CoM (2-mercaptoethanesulfonic acid) results in replacement of the second N/O group with S, indicating direct coordination of the CoM thiolate. Additional formation of an additional metal-thiolate bond, overview. Model formation in which metalthiolate formation occurs separately from H+ release from the enzyme-substrate complex at pH 6.2-7.7); Methanosarcina barkeri [Gencic 2001]
- Zn2+ (the Zn2+ ion in the active site of MtaA is coordinated tetrahedrally via His240, Cys242 and Cys319. In the substrate-free form the fourth ligand is Glu263); Methanosarcina mazei [Hoeppner 2012]

Activators (+):
- stimulation of the TMA:CoM methyl transfer reaction in cell extracts; Methanosarcina barkeri [Ferguson Jr. 1997]
- methyl viologen (strictly dependent on); Methanosarcina barkeri [Ferguson Jr. 1997]
- Ti(III) citrate (strictly dependent on); Methanosarcina barkeri [Ferguson Jr. 1997]

Inhibitors (-):
- 1,10-phenanthroline; Methanosarcina barkeri [LeClerc 1996]
- EDTA; Methanosarcina barkeri [LeClerc 1996]
- EDTA (strong inhibition of both isozymes MT2-A and MT2-M); Methanosarcina barkeri [Gencic 2001]
- EGTA; Methanosarcina barkeri [LeClerc 1996]

IC50:
- 0.005 mM for EDTA (pH 7.2, 23°C); Methanosarcina barkeri [LeClerc 1996]
- 0.05 mM for EGTA (pH 7.2, 23°C); Methanosarcina barkeri [LeClerc 1996]
- 0.07 mM for 1,10-phenanthroline (pH 7.2, 23°C); Methanosarcina barkeri [LeClerc 1996]

KM:
- steady-state kinetics; Methanosarcina barkeri [LeClerc 1996]
- 0.000014 mM for [methyl-Co(III) trimethylamine-specific corrinoid protein] (isozymes MT2-A and MT-2-M, pH 7.2, 23°C); Methanosarcina barkeri [LeClerc 1996]
- 0.02 mM for coenzyme M (isozyme MT2-M, pH 7.2, 23°C); Methanosarcina barkeri [LeClerc 1996]
- 0.035 mM for coenzyme M (isozyme MT2-A, pH 7.2, 23°C); Methanosarcina barkeri [LeClerc 1996]
- 10 mM for 3-Mercaptopropionate (isozyme MT2-M, pH 7.2, 23°C); Methanosarcina barkeri [LeClerc 1996]
- 9 mM for 3-Mercaptopropionate (isozyme MT2-A, pH 7.2, 23°C); Methanosarcina barkeri [LeClerc 1996]

Specific activity:
- 0.2 µmol/min/mg (trimethylamine:coenzyme M methyltransferase activity, pH 7.0, 37°C); Methanosarcina barkeri [Asakawa 1998]
- 0.258 µmol/min/mg (MMA:CoM methyl transfer from TMA-grown cells, pH and temperature not specified in the publication); Methanosarcina barkeri [Burke 1995]
- 0.452 µmol/min/mg (TMA:CoM methyl transfer from TMA-grown cells, pH and temperature not specified in the publication); Methanosarcina barkeri [Burke 1995]
- 1.7 µmol/min/mg (isozyme MT2-A, pH 7.0, 37°C); Methanosarcina barkeri [Ferguson Jr. 1997]

Function:
- cell extracts of strain NaT1 catalyze the formation of methyl-coenzyme M from coenzyme M and tetramethylammonium, EC 2.1.1.253, or trimethylamine, EC 2.1.1.250, but not from coenzyme M and dimethylamine, EC 2.1.1.249, monomethylamine, EC 2.1.1.248, or methanol, EC 2.1.1.246; Methanosarcina barkeri [Asakawa 1998]
- the enzyme shows an active site geometry in which coenzyme M is bound both by S-coordination to zinc, and electrostatic interaction of the sulfonate with a cationic group on the enzyme; Methanosarcina barkeri [LeClerc 1996]
- evolution (Methanosarcinales are mainly responsible for the utilization of methylamines. mtbA-Specific primers LMTBA/RMTBA-detected sequences from analyzed samples mostly belong to the Methanosarcinales, with two dominating species: Methanosarcina barkeri and Methanomethylovorans hollandica); Methanosarcina barkeri, Methanomethylovorans hollandica [Dziewit 2015]
- malfunction (immunosorptive depletion of MT2 isozymes from cell-free extracts, extracts of methanol-grown cells depleted of MT2-M lose entirely the ability to carry out conversion of methanol to 2-(methylthio)ethanesulfonate, i.e. methyl-CoM. Methanol:CoM methyl transfer activity is completely restored by addition of purified MT2-M, but no activity is recovered by addition of MT2-A. In contrast, the activity of trimethylamine-grown cell extracts to convert monomethylamine and dimethylamine to methyl-CoM is lost almost entirely by immunosorptive removal of MT2-A. Addition of purified MT2-A but not MT2-M, to the MT2-A-depleted extract fully reconstitutes methyl-CoM formation from both mono- and dimethylamine); Methanosarcina barkeri [Ferguson Jr. 1996]
- metabolism (MT2-A plays a specific role in metabolism of methylated amine substrates, whereas, MT2-M functions in methane formation from trimethylamine and methanol, while neither of the two MT2 isozymes is involved in methane formation from acetate); Methanosarcina barkeri [Ferguson Jr. 1996]
- metabolism (involvement of MT2-A in monomethylamine metabolism); Methanosarcina barkeri [Ferguson Jr. 1997]
- metabolism (isozyme MT2-A functions in methanogenesis from monomethylamine); Methanosarcina barkeri [Burke 1995]
- metabolism (the enzyme is involved in the conversion of methylated amines into methyl-CoM, part of the superpathway of methanogenesis, overview); Methanosarcina barkeri, Methanomethylovorans hollandica [Dziewit 2015]

Expression:
- up-regulated (mtbA is induced by growth on trimethylamine); Methanosarcina barkeri [Harms 1996]

Source tissue:
- cell extracts of strain NaT1 grown on trimethylamine rather than on tetramethylammonium are devoid of tetramethylammonium:coenzyme M methyltransferase activity; Methanosarcina barkeri [Asakawa 1998]
- numerous extracts of cells grown on methanol do not possess detectable levels of TMA:CoM methyl group transfer activity; Methanosarcina barkeri [Burke 1995]
- culture condition:trimethylamine-grown cell; Methanosarcina barkeri [Asakawa 1998, Burke 1995, Ferguson Jr. 1997]

Subunits:
- x * 36000-37000, recombinant isozymes MT2-A and MT2-M, SDS-PAGE; Methanosarcina barkeri [LeClerc 1996]
- monomer (1 * 52000, SDS-PAGE); Methanosarcina barkeri [Ferguson Jr. 1997]

Molecular weight:
- 52000 Da (1 * 52000, SDS-PAGE); Methanosarcina barkeri [Ferguson Jr. 1997]
- 52900 Da (gel filtration and native PAGE); Methanosarcina barkeri [Ferguson Jr. 1997]

pH optimum:
- 7 (assay at); Methanosarcina barkeri [Asakawa 1998, Ferguson Jr. 1997]
- 7-8 (assay at); Methanosarcina barkeri [Ferguson Jr. 1996]
- 7.2 (assay at); Methanosarcina barkeri [Gencic 2001, LeClerc 1996]

Temperature optimum:
- 23 °C (assay at); Methanosarcina barkeri [LeClerc 1996]
- 25 °C (assay at); Methanosarcina barkeri [Gencic 2001]
- 37 °C (assay at); Methanosarcina barkeri [Asakawa 1998, Ferguson Jr. 1997, Ferguson Jr. 1996]

Crystal structure:
- crystals of His6-tagged MtaA are obtained at room temperature by the hanging-drop vapour-diffusion method. Hexagonal-shaped crystals of the selenomethionine derivative are obtained by the sitting-drop vapour-diffusion method. The crystal structures of MtaA in a substrate-free but Zn2+-bound state and in complex with Zn2+ and coenzyme M (HS-CoM) are reported at resolutions of 1.8 and 2.1 A; Methanosarcina mazei [Hoeppner 2012]

Cloning:
- gene mtbA, DNA and amino acid sequence determination and analysis, development and optimization of specific detection primers, phylogenetic analysis and tree; Methanosarcina barkeri, Methanomethylovorans hollandica [Dziewit 2015]
- gene mtbA, DNA and amino acid sequence determination and analysis, gene mtbA is monocislronically transcribed; Methanosarcina barkeri [Harms 1996]
- gene mtbA, isozyme MT2-A, DNA and amino acid sequence determination and analysis, expression as His6-tagged enzyme in Escherichia coli strain M15; Methanosarcina barkeri [Gencic 2001]
- genes cmtA and cmtM, DNA and amino acid sequence determination and analysis, expression of the isozymes in Escherichia coli; Methanosarcina barkeri [LeClerc 1996]

Purification:
- native enzyme by two different steps of anion exchange chromatography, gel filtration, and another step of anion exchange chromatography, co-purification with the 26-kDa the trimethylamine-specific corrinoid protein; Methanosarcina barkeri [Ferguson Jr. 1997]
- recombinant His6-tagged isozyme MT2-A from Escherichia coli strain M15 by anion exchange and hydrophobic interaction chromatography, and ultrafiltration to approximately 98% purity; Methanosarcina barkeri [Gencic 2001]

Enzyme: EC 2.1.1.247: [methyl-Co(III) methylamine-specific corrinoid protein]:coenzyme M methyltransferase.
Class: Transferases > Transferring one-carbon groups > Methyltransferases
Synonyms: corrinoid:coenzyme M methyltransferase, methylated MtmC protein:CoM methyltransferase, methylated [methylamine-specific corrinoid protein]:coenzymeM methyltransferase, methylcobamide:coenzyme M methyltransferase, methylcobamide:CoM methyltransferase, methylcorrinoid:Coenzyme M methyltransferase, methylcorrinoid:CoM methyltransferase, methyltransferase 2, methyltransferase II, MMA-specific methyltransferase, MMA:CoM methyl transferase, MM_1070, MT2, MT2-A, MT2-M, mtaA, mtbA, TMA-specific methyltransferase, TMA:CoM methyl transferase, TMA:CoM methyltransferase, trimethylamine:coenzyme M methyltransferase
MetaCyc pathways: methanogenesis from dimethylamine; methanogenesis from methylamine; methanogenesis from trimethylamine
KEGG pathways: Methane metabolism; Microbial metabolism in diverse environments
Protein:
- Fusaro, gene mtbA; Methanosarcina barkeri, Methanosarcina barkeri DSM 804 [Harms 1996]
- gene mtbA; Methanosarcina barkeri, Methanosarcina barkeri NaT1 [Asakawa 1998]
- isozymes MT2-M and MT2-A; Methanosarcina barkeri [Ferguson Jr. 1996]
- sample of microbial consortium involved in biogas production collected from an effluent sludge tank from a one-stage wastewater treatment plant anaerobic digester at MPWIK Pulawy, Poland, gene mtbA; Methanomethylovorans hollandica [Dziewit 2015]
- mtaA (Q8PXZ6); Methanosarcina mazei, Methanosarcina mazei DSM 3647 [Hoeppner 2012]
- mtbA (O30640); Methanosarcina barkeri [Ferguson 2000]
- mtbA (O30640) (amine isozyme MT2-A, gene mtbA); Methanosarcina barkeri [Ferguson Jr. 1997]
- mtbA (O30640) (isozyme MT2-A); Methanosarcina barkeri, Methanosarcina barkeri MS / DSM 800 [Burke 1995]
- mtbA (O30640) (isozymes MT2-A and MT2-M encoded by genes cmtA and cmtM); Methanosarcina barkeri [LeClerc 1996]
- mtbA (O30640) (isozymes MT2-A and MT2-M, gene mtbA); Methanosarcina barkeri [Gencic 2001]
- mtbA (O30640) (sample of microbial consortium involved in biogas production collected from the fermenter tank of an agricultural two-stage biogas plant anaerobic digester in Miedzyrzec Podlaski, Poland, gene mtbA); Methanosarcina barkeri [Dziewit 2015]
Names used:
- corrinoid:coenzyme M methyltransferase; Methanosarcina mazei [Hoeppner 2012]
- methylated [methylamine-specific corrinoid protein]:coenzymeM methyltransferase; Methanosarcina barkeri, Methanomethylovorans hollandica [Dziewit 2015]
- methylated MtmC protein:CoM methyltransferase; Methanosarcina barkeri, Methanomethylovorans hollandica [Dziewit 2015]
- methylcobamide:coenzyme M methyltransferase; Methanosarcina barkeri [Harms 1996, LeClerc 1996, Ferguson Jr. 1996]
- methylcobamide:CoM methyltransferase; Methanosarcina barkeri [Gencic 2001]
- methylcorrinoid:Coenzyme M methyltransferase; Methanosarcina barkeri [Ferguson 2000]
- methylcorrinoid:CoM methyltransferase; Methanosarcina barkeri [Ferguson Jr. 1997]
- methyltransferase 2; Methanosarcina barkeri [Gencic 2001]
- methyltransferase II; Methanosarcina barkeri [Burke 1995, Ferguson Jr. 1997]
- MM_1070 (locus name); Methanosarcina mazei [Hoeppner 2012]
- MMA-specific methyltransferase; Methanosarcina barkeri [Burke 1995]
- MMA:CoM methyl transferase; Methanosarcina barkeri [Burke 1995]
- MT2; Methanosarcina barkeri [Gencic 2001, Burke 1995, Ferguson Jr. 1997, LeClerc 1996]
- MT2-A; Methanosarcina barkeri [Burke 1995, Ferguson Jr. 1996]
- MT2-M; Methanosarcina barkeri [Ferguson Jr. 1996]
- mtaA; Methanosarcina mazei [Hoeppner 2012]
- mtbA; Methanosarcina barkeri [Asakawa 1998, Harms 1996, Ferguson 2000]
- TMA-specific methyltransferase; Methanosarcina barkeri [Burke 1995]
- TMA:CoM methyl transferase; Methanosarcina barkeri [Burke 1995]
- TMA:CoM methyltransferase; Methanosarcina barkeri [Ferguson Jr. 1997]
- trimethylamine:coenzyme M methyltransferase; Methanosarcina barkeri [Asakawa 1998]

References:
[Asakawa 1998] Asakawa, S.; Sauer, K.; Liesack, W.; Thauer, R. Tetramethylammonium:coenzyme M methyltransferase system from Methanococcoides sp. (1998), Arch. Microbiol., 170, 220-226.
[Gencic 2001] Gencic, S.; LeClerc, G.; Gorlatova, N.; Peariso, K.; Penner-Hahn, J.; Grahame, D. Zinc-thiolate intermediate in catalysis of methyl group transfer in Methanosarcina barkeri (2001), Biochemistry, 40, 13068-13078.
[Harms 1996] Harms, U.; Thauer, R. Methylcobalamin:coenzyme M methyltransferase isoenzymes MtaA and MtbA from Methanosarcina barkeri: Cloning, sequencing and differential transcription of the encoding genes, and functional overexpression of the mtaA gene in Escherichia coli (1996), Eur. J. Biochem., 235, 653-659.
[Burke 1995] Burke, S.; Krzycki, J. Involvement of the A isozyme of methyltransferase II and the 29-kilodalton corrinoid protein in methanogenesis from monomethylamine (1995), J. Bacteriol., 177, 4410-4416.
[Ferguson Jr. 1997] Ferguson Jr., D.; Krzycki, J. Reconstitution of trimethylamine-dependent coenzyme M methylation with the trimethylamine corrinoid protein and the isozymes of methyltransferase II from Methanosarcina barkeri (1997), J. Bacteriol., 179, 846-852.
[LeClerc 1996] LeClerc, G.M.; Grahame, D.A. Methylcobamide:coenzyme M methyltransferase isozymes from Methanosarcina barkeri. Physicochemical characterization, cloning, sequence analysis, and heterologous gene expression (1996), J. Biol. Chem., 271, 18725-18731.
[Ferguson Jr. 1996] Ferguson Jr., D.; Krzycki, J.; Grahame, D. Specific roles of methylcobamide:coenzyme M methyltransferase isozymes in metabolism of methanol and methylamines in Methanosarcina barkeri (1996), J. Biol. Chem., 271, 5189-5194.
[Hoeppner 2012] Hoeppner, A.; Thomas F, Rueppel, A.; Hensel, R.; Blankenfeldt W, Bayer P, Faust A. Structure of the corrinoid:coenzyme M methyltransferase MtaA from Methanosarcina mazei (2012), Acta Crystallogr. Sect. D, 68, 1549-1557.
[Ferguson 2000] Ferguson, D.J.; Gorlatova, N.; Grahame, D.A.; Krzycki, J.A. Reconstitution of dimethylamine:coenzyme M methyl transfer with a discrete corrinoid protein and two methyltransferases purified from Methanosarcina barkeri (2000), J. Biol. Chem., 275, 29053-29060.
[Dziewit 2015] Dziewit, L.; Pyzik, A.; Romaniuk, K.; Sobczak, A.; Szczesny, P.; Lipinski, L.; Bartosik, D.; Drewniak, L. Novel molecular markers for the detection of methanogens and phylogenetic analyses of methanogenic communities (2015), Front. Microbiol., 6, 694.